MNXR152764: N-acetyl-D-glucosaminylphosphatidylinositol acetyhydrolase

Reaction: a 6-(alpha-D-glucosaminyl)-1-(1,2-diacyl-sn-glycero-3-phospho)-1D-myo-inositol (MNXM1103956) + H(+) (MNXM1) + acetate (MNXM26) = 6-(N-acetyl-alpha-D-glucosaminyl)-1-phosphatidyl-1D-myo-inositol (MNXM1104777) + H2O (WATER)
Mass and charge balanced.
Compounds:
- a 6-(alpha-D-glucosaminyl)-1-(1,2-diacyl-sn-glycero-3-phospho)-1D-myo-inositol (MNXM1103956; chebi:57997), C17H28NO17P*2, charge 0, SMILES [*]C(=O)OC[C@H](COP(=O)([O-])O[C@@H]1[C@H](O)[C@H](O)[C@@H](O)[C@H](O)[C@H]1O[C@H]1O[C@H](CO)[C@@H](O)[C@H](O)[C@H]1[NH3+])OC([*])=O
- H(+) (MNXM1; mnx:PROTON), H, charge 1, SMILES [H+]
- acetate (MNXM26; chebi:30089), C2H3O2, charge -1, SMILES CC(=O)[O-]
- 6-(N-acetyl-alpha-D-glucosaminyl)-1-phosphatidyl-1D-myo-inositol (MNXM1104777; chebi:12194), C19H30NO18P*2, charge 0, SMILES [*]C(=O)OC[C@H](COP(=O)(O)O[C@@H]1[C@H](O)[C@H](O)[C@@H](O)[C@H](O)[C@H]1O[C@H]1O[C@H](CO)[C@@H](O)[C@H](O)[C@H]1NC(C)=O)OC([*])=O
- H2O (WATER; mnx:WATER), H2O, charge 0, SMILES [H]O[H]
EC numbers: 3.5.1.89 (N-acetylglucosaminylphosphatidylinositol deacetylase)

The same reaction in each source database:
- KEGG R03482 (N-acetyl-D-glucosaminylphosphatidylinositol acetyhydrolase): N-Acetyl-D-glucosaminylphosphatidylinositol + H2O <=> 6-(alpha-D-Glucosaminyl)-1-phosphatidyl-1D-myo-inositol + Acetate
